A compound

Properties:
Formula: C21H21N
Exact mass: 287.1674
Mol weight: 287.3981

This compound is Cyproheptadine.
KEGG compound C06935

Comment:
Same as: D07765

Cross-references:
CAS: 129-03-3
PubChem: 9151
ChEBI: 4046
PDB-CCD: C7H[PDBj]
NIKKAJI: J5.419D
